Ligand: GSK2801
Type: synthetic organic

Targets:
1. bromodomain adjacent to zinc finger domain 2A [BAZ2A] (inhibitor, inhibition, selective; pKd 6.6; human)
2. bromodomain adjacent to zinc finger domain 2B [BAZ2B] (inhibitor, binding, selective; pKd 6.9; human)